MNXR133567: L-arabinitol 4-dehydrogenase

Reaction: NADH (MNXM10) + H(+) (MNXM1) + Ketose (MNXM59089) = D-altritol (MNXM11270) + NAD(+) (MNXM8)
Mass and charge balanced.
Compounds:
- NADH (MNXM10; chebi:57945), C21H27N7O14P2, charge -2, SMILES NC(=O)C1=CN([C@@H]2O[C@H](COP(=O)([O-])OP(=O)([O-])OC[C@H]3O[C@@H](N4C=NC5=C4N=CN=C5N)[C@H](O)[C@@H]3O)[C@@H](O)[C@H]2O)C=CC1
- H(+) (MNXM1; mnx:PROTON), H, charge 1, SMILES [H+]
- Ketose (MNXM59089; seedM:cpd00995), C6H12O6, charge 0, SMILES O=C(C(O)CO)C(O)C(O)CO
- D-altritol (MNXM11270; chebi:134311), C6H14O6, charge 0, SMILES OC[C@@H](O)[C@H](O)[C@H](O)[C@H](O)CO
- NAD(+) (MNXM8; chebi:57540), C21H26N7O14P2, charge -1, SMILES NC(=O)C1=CC=C[N+]([C@@H]2O[C@H](COP(=O)([O-])OP(=O)([O-])OC[C@H]3O[C@@H](N4C=NC5=C4N=CN=C5N)[C@H](O)[C@@H]3O)[C@@H](O)[C@H]2O)=C1
EC numbers: 1.1.1.12 (L-arabinitol 4-dehydrogenase)

The same reaction in each source database:
- SABIO-RK 7943: NAD+ + D-Talitol = NADH + H+ + D-Arabino-3-hexulose
